Possible Homo sapiens genes, matched automatically to the figure's text: TREM2, CCR7, SYK, CTNNB1, NEB

Caption: TREM2-DAP12 signaling. (A) TREM2 signals via DAP12 and stimulates the protein tyrosine kinase ERK, regulating actin polymerization and cytoskeleton organization. TREM2 upregulates the cell surface expression of the chemokine receptor CCR7 and promotes chemokine-directed migration towards CCR7 ligands. TREM2 activation also stimulates microglial phagocytosis via ERK. (B) TREM2 promotes microglial survival by activating Wnt/β-catenin signaling. TREM2 interacts with DAP12 and activates PI3K/Akt signaling, thereby inactivating GSK3β and stabilizing β-catenin that translocates into the nucleus, thereby activating pro-mitotic and anti-apoptotic genes. PI3K/Akt pathway activation by TREM2-DAP12 contributes to the regulation of NF-κB and to the inhibition of TLR signaling by blocking MAPK signaling at the RAF level.
Paper: Microglia and Aging: The Role of the TREM2–DAP12 and CX3CL1-CX3CR1 Axes. Carmen Mecca, et al. Int J Mol Sci. 2018 Jan;19(1):318. PMC5796261, F1
Pathway figure: TREM2-DAP12 signaling
